E3 ubiquitin-protein ligase RNF125
KEGG ortholog K12170
Symbol: RNF125
EC: 2.3.2.27

Pathways
  RIG-I-like receptor signaling pathway (map04622)

Diseases
  Tenorio syndrome (H01806)

Functional classification
  KEGG Orthology (KO) > Brite Hierarchies > Protein families: genetic information processing > Ubiquitin system
  Enzymes > 2. Transferases > 2.3  Acyltransferases > 2.3.2  Aminoacyltransferases > 2.3.2.27  RING-type E3 ubiquitin transferase
  Ubiquitin system > Ubiquitin ligases (E3) > Single Ring-finger type E3 > Other single Ring-finger type E3

Genes in model organisms
  Homo sapiens (human): RNF125
  Mus musculus (house mouse): Rnf125
  Rattus norvegicus (rat): Rnf125

References
  Giannini AL et al. T-cell regulator RNF125/TRAC-1 belongs to a novel family of ubiquitin ligases with zinc fingers and a ubiquitin-binding domain. Biochem J 410:101-11 (2008) doi:10.1042/BJ20070995
  Zhao H et al. A novel E3 ubiquitin ligase TRAC-1 positively regulates T cell activation. J Immunol 174:5288-97 (2005) doi:10.4049/jimmunol.174.9.5288
